Schematic diagram showing the signaling pathways used by CST to provide cardioprotection
Chromogranin A and its fragments in cardiovascular, immunometabolic, and cancer regulation. Sushil K. Mahata, et al. Ann N Y Acad Sci. 2019 Nov;1455(1):34-58. PMC6899468, F3

Schematic diagram showing the signaling pathways used by CST to provide cardioprotection. CST‐induced cardioprotection begins by the activation of G protein–coupled or cytokine receptors and the consequent recruitment of signaling pathways: (1) the reperfusion injury salvage kinase (RISK) pathway, including PI‐3K–AKT, ERK1/2, and the downstream target glycogen synthase kinase 3 beta (GSK‐3β); and (2) the PKG pathways. These salvage pathways activate downstream mediators, such as endothelial nitric oxide synthase (eNOS), GSK‐3β, hexokinase II (HKII), protein kinase C‐epsilon (PKCε), the mitochondrial ATP–dependent potassium channel (KATP) with consequent inhibition of mitochondrial permeability transition pore (MPTP). PDK1, pyruvate dehydrogenase kinase 1; ROS, reactive oxygen species.
